A KEGG ortholog group

Diseases
Deafness, autosomal recessive (H00605)

Functional classification
KEGG Orthology (KO) > Brite Hierarchies > Protein families: signaling and cellular processes > Cilium and associated proteins
KEGG Orthology (KO) > Brite Hierarchies > Protein families: signaling and cellular processes > Ion channels
Cilium and associated proteins > Other cilia and associated proteins > Stereociliary proteins
Ion channels > Chloride channels > Chloride channel, intracellular (CLIC)

The ortholog described above: chloride intracellular channel protein 5
KEGG ortholog K05025
Symbol: CLIC5

Genes in model organisms
Homo sapiens (human): CLIC5
Mus musculus (house mouse): Clic5
Rattus norvegicus (rat): Clic5
Danio rerio (zebrafish): clic5b, clic5a

Cross-references
GO: 0005247
TC: 1.A.12.1.1 1.A.12.1.3

References
Berryman M and Bretscher A. Identification of a novel member of the chloride intracellular channel gene family (CLIC5) that associates with the actin cytoskeleton of placental microvilli. Mol Biol Cell 11:1509-21 (2000) doi:10.1091/mbc.11.5.1509
